Organism: Mycobacterium tuberculosis H37Rv
Source: Abasy Atlas
Method: natural decomposition of the regulatory network into locally independent modules

Genes:
- Rv0097: oxidoreductase
- Rv0213c: methyltransferase
- Rv0523c: hypothetical protein
- Rv0759c: hypothetical protein
- Rv0941c: hypothetical protein
- Rv0942: hypothetical protein
- Rv1053c
- Rv1456c: antibiotic ABC transporter permease
- Rv1847: esterase
- Rv1875: hypothetical protein
- Rv2132: hypothetical protein
- Rv2204c: hypothetical protein
- Rv2205c: hypothetical protein
- Rv2466c: hypothetical protein
- Rv2515c: hypothetical protein
- Rv3906c: hypothetical protein
- Rv3922c: membrane protein insertion efficiency factor
- bioF2: 8-amino-7-oxononanoate synthase
- blaI: transcriptional repressor BlaI
- ctaB: protoheme IX farnesyltransferase
- ctpB: cation-transporter P-type ATPase B
- cydA: cytochrome D ubiquinol oxidase subunit I CydA
- cysA1
- fadD4: fatty-acid--CoA ligase FadD4
- hemL: glutamate-1-semialdehyde 2,1-aminomutase
- moaR1: transcriptional regulator MoaR
- papA4: polyketide synthase associated protein PapA
- pepN: aminopeptidase PepN
- ppe1: PPE family protein PPE1
- rpmD: 50S ribosomal protein L30
- rsbW: anti-sigma factor RsbW
- sigA: RNA polymerase sigma factor SigA
- sigB: RNA polymerase sigma factor SigB
- sigC: ECF RNA polymerase sigma factor SigC
- sigD: ECF RNA polymerase sigma factor SigD
- sigE: ECF RNA polymerase sigma factor SigE
- sigF: RNA polymerase sigma factor SigF
- sigG: ECF RNA polymerase sigma factor SigG
- sigJ: ECF RNA polymerase sigma factor SigJ
- sigK: ECF RNA polymerase sigma factor SigK
- sigL: ECF RNA polymerase sigma factor SigL
- sigM: ECF RNA polymerase sigma factor SigM
- trxB1: thioredoxin
- yidC: membrane protein insertase YidC

Regulatory module: Module M1.1: DNA-templated transcription, initiation
Enriched processes: DNA-templated transcription, initiation (GO:0006352, q = 5.1e-13); response to heat (GO:0009408, q = 7.4e-03); response to xenobiotic stimulus (GO:0009410, q = 2.7e-05); response to water (GO:0009415, q = 9.4e-04)
